Organism: Homo sapiens
Source: Cellinker, type

Members (535):
ABCA1, ACKR1, ACKR2, ACKR3, ACKR4, ACVR1, ACVR1B, ACVR1C, ACVR2A, ACVR2B, ACVRL1, ADAM17, ADGRG1, ALB, ALK, AMELX, AMELY, ANGPT4, APOD, ART1, ASGR2, BDNF, BMP10, BMP15, BMP2, BMP3, BMPR1A, BMPR1B, BMPR2, BOC, BTC, C4BPA, CCKBR, CCL1, CCL11, CCL13, CCL14, CCL15, CCL16, CCL17, CCL18, CCL19, CCL2, CCL20, CCL21, CCL22, CCL23, CCL24, CCL25, CCL26
CCL27, CCL28, CCL3, CCL3L1, CCL4, CCL4L1, CCL5, CCL7, CCL8, CCN1, CCN2, CCN3, CCR1, CCR10, CCR2, CCR3, CCR4, CCR5, CCR6, CCR7, CCR8, CCR9, CCRL2, CD2, CD27, CD28, CD36, CD4, CD40, CD44, CD5, CD53, CD59, CD5L, CD63, CD70, CD81, CD93, CDON, CEL, CFH, CNTF, CR2, CRHR1, CRHR2, CRIPTO, CRP, CSF1, CSF1R, CSF2
CSF2RA, CSF3, CSF3R, CSH1, CTF1, CX3CL1, CX3CR1, CXCL1, CXCL10, CXCL11, CXCL12, CXCL13, CXCL16, CXCL2, CXCL3, CXCL5, CXCL6, CXCL8, CXCL9, CXCR1, CXCR2, CXCR3, CXCR4, CXCR5, CXCR6, DBP, DCC, DCN, DEFB106B, DLK1, DPP4, EDIL3, EGF, EGFR, ENG, EPOR, ERBB2, ERBB3, ERBB4, ETV5, F12, F13A1, F2, F2R, F2RL1, F2RL2, F2RL3, F8, F9, FBN1
FCER1A, FCGR3B, FGA, FGF1, FGF13, FGF19, FGF2, FGF21, FGF22, FGF23, FGF3, FGF4, FGF7, FGFR1, FGFR2, FGFR3, FGFR4, FGFRL1, FGL1, FLT1, FLT4, FPR2, FXYD6, FZD4, FZD8, GAL, GALR1, GALR2, GALR3, GAST, GDF10, GDF11, GDF2, GDF5, GDF7, GDF9, GFRA1, GFRA4, GH2, GHR, GHRHR, GHRL, GHSR, GP1BA, GP1BB, GP5, GP6, GP9, GPC1, GPC4
GPR151, GPR39, GPR75, GREM1, GRIN2C, GRIN2D, GRPR, HDC, HGF, HJV, HP, HRH1, HRH2, HRH3, HRH4, HTR1B, HTR2C, HTR6, IFNA10, IFNA13, IFNA14, IFNA16, IFNA17, IFNA2, IFNA21, IFNA4, IFNA5, IFNA6, IFNA7, IFNA8, IFNB1, IFNG, IFNL1, IFNL2, IFNL3, IFNLR1, IFNW1, IGF1R, IGF2, IGF2R, IGFBP4, IL10, IL10RB, IL11, IL12A, IL12B, IL12RB1, IL13, IL15, IL16
IL17A, IL17B, IL17C, IL17F, IL17RB, IL18, IL18BP, IL19, IL1A, IL1B, IL1F10, IL1R1, IL1R2, IL1RAPL1, IL1RL2, IL1RN, IL2, IL20, IL21, IL21R, IL22, IL22RA2, IL23A, IL24, IL25, IL26, IL27, IL27RA, IL2RG, IL3, IL31, IL33, IL34, IL37, IL3RA, IL4, IL4R, IL5, IL6, IL6R, IL6ST, IL7, IL9, INHA, INS, INSR, ITGA2B, ITGA3, ITGA4, ITGA5
ITGA8, ITGA9, ITGAM, ITGAV, ITGAX, ITGB1, ITGB2, ITGB3, ITGB5, ITGB6, ITGB8, ITIH2, KCNA3, KCND1, KCND2, KCNJ10, KCNJ15, KCNJ4, KDR, KIR3DL3, KIT, KITLG, LACRT, LAMP1, LCN1, LDLR, LEAP2, LEFTY2, LEPR, LGR4, LHB, LHCGR, LIF, LILRA1, LILRA3, LILRB2, LIN7C, LIPC, LMBR1L, LPP, LRP1, LRP2, LRP4, LRP5, LRP6, LRP8, LTBP1, LTBP3, MAG, MARCO
MDK, MET, MFGE8, MIF, MLN, MLNR, MPL, MUSK, NCL, NCSTN, NDP, NEO1, NGF, NGFR, NMB, NMBR, NMU, NMUR1, NMUR2, NOTCH1, NOTCH2, NOTCH4, NPFF, NPFFR1, NPFFR2, NPNT, NPPA, NPPC, NPR1, NPR2, NPR3, NRP1, NRP2, NRSN1, NRXN1, NRXN2, NRXN3, NTN3, NTN4, NTRK1, NTRK2, NXPH1, NXPH2, NXPH3, OBP2A, OLFM2, OLR1, OPRL1, OR1G1, ORAI2
ORM1, OSM, PCSK9, PDAP1, PDGFB, PDGFRA, PDGFRB, PDX1, PF4, PHEX, PIP, PLA2G10, PLA2R1, PLAT, PLAU, PLAUR, PLTP, PLXNA1, PNOC, PPBP, PRLR, PROC, PROCR, PSEN1, PSPN, PTH1R, PTH2, PTH2R, PTMA, PTPRZ1, RBP4, RET, RGMA, RIMS2, ROBO1, ROBO2, ROBO4, ROR2, S100A10, SCGB1A1, SCGB3A1, SCN5A, SCN8A, SCT, SCTR, SCUBE2, SDC1, SDC2, SDC3, SDC4
SELE, SELL, SELP, SERPINA1, SERPINA7, SERPINC1, SERPINE1, SERPINE2, SERPING1, SHBG, SIGIRR, SIGLEC6, SLC16A2, SLC2A2, SLC37A1, SLIT1, SLIT2, SLIT3, SNX14, SOCS2, SORBS1, SORCS3, SORT1, SOST, SPINK1, SPINT1, ST14, STRA6, STX1A, STX3, STX4, TAC3, TAC4, TACR1, TACR2, TACR3, TEK, TGFA, TGFB1, TGFB2, TGFB3, TGFBR1, TGFBR3, TGM2, THBD, THPO, TIMP1, TIMP2, TLR4, TLR5
TLR6, TNF, TNFRSF10A, TNFRSF10B, TNFRSF10C, TNFRSF10D, TNFRSF11B, TNFRSF1A, TNFRSF1B, TNFRSF21, TNFRSF9, TNFSF10, TNFSF9, TRAF2, TSHB, TSHR, TSPAN1, TXLNA, UCN, UCN3, UNC5A, UTS2, UTS2R, VCAM1, VEGFA, VEGFB, VEGFC, VEGFD, VIPR1, VIPR2, VLDLR, XCL1, XCL2, XCR1, ZG16B

Category: Cytokine-cytokine receptor interaction